Organism: Homo sapiens

Ligands in cell-cell communication lists:
CALCA (Calcitonin gene-related peptide 1): listed by Baccin 2019 (via LIANA), CellChatDB (via LIANA), CellChatDB v2, CellPhoneDB (via LIANA), CellPhoneDB v5, CellTalkDB, Cellinker (via LIANA), ConnectomeDB2025, EMBRACE (via LIANA), Guide to Pharmacology (via LIANA), ICELLNET (via LIANA), ICELLNET v2, LIANA consensus, LRdb, NicheNet v1, NicheNet v2, OmniPath ligrecextra, Pavlicev 2017, Qiao 2014, Ramilowski 2015, connectomeDB2020, iTALK; [this receptor] signalling; secreted signaling; KEGG: hsa04080; Signaling by Calcitonin; ligand-receptor; secreted ligand; literature supported; stimulation; PMID 7476993, 6148938, 1331173, 2158663, 15692146, 11023820, 9487987, 14722252, 7588285, 12565884, 10342886, 11033437, 16531504, 26125036, 35324283, 38603770
ADM (Pro-adrenomedullin): listed by Baccin 2019 (via LIANA), CellChatDB (via LIANA), CellChatDB v2, CellPhoneDB (via LIANA), CellTalkDB, Cellinker (via LIANA), ConnectomeDB2025, EMBRACE (via LIANA), Guide to Pharmacology (via LIANA), LIANA consensus, LRdb, NicheNet v1, NicheNet v2, OmniPath ligrecextra, Pavlicev 2017, Ramilowski 2015, connectomeDB2020, iTALK; [this receptor] signalling; secreted signaling; KEGG: hsa04080; secreted ligand; literature supported; stimulation; PMID 10781016, 15692146, 12565884
CALCB (Calcitonin gene-related peptide 2): listed by Baccin 2019 (via LIANA), CellChatDB (via LIANA), CellChatDB v2, CellPhoneDB (via LIANA), CellPhoneDB v5, CellTalkDB, Cellinker (via LIANA), ConnectomeDB2025, EMBRACE (via LIANA), Guide to Pharmacology (via LIANA), LIANA consensus, LRdb, NicheNet v1, NicheNet v2, OmniPath ligrecextra, Ramilowski 2015, connectomeDB2020, iTALK; [this receptor] signalling; secreted signaling; KEGG: hsa04080; Signaling by Calcitonin; ligand-receptor; secreted ligand; literature supported; stimulation; PMID 15692146, 12565884, 10342886, 14722252, 11023820, 7588285, 2158663, 9487987, 11033437
IAPP (Islet amyloid polypeptide): listed by Baccin 2019 (via LIANA), CellChatDB (via LIANA), CellChatDB v2, CellPhoneDB (via LIANA), CellPhoneDB v5, CellTalkDB, Cellinker (via LIANA), ConnectomeDB2025, Guide to Pharmacology (via LIANA), LIANA consensus, LRdb, NicheNet v1, NicheNet v2, OmniPath ligrecextra, Pavlicev 2017, Ramilowski 2015, connectomeDB2020, iTALK; [this receptor] signalling; secreted signaling; KEGG: hsa04080; Signaling by Amylin; ligand-receptor; secreted ligand; literature supported; stimulation; PMID 10342886, 12529937, 9487987, 16531504, 25409149, 24169554, 37537379
ADM2 (Protein ADM2): listed by Baccin 2019 (via LIANA), CellPhoneDB (via LIANA), CellTalkDB, Guide to Pharmacology (via LIANA), LIANA consensus, LRdb, NicheNet v1, NicheNet v2, OmniPath ligrecextra, Ramilowski 2015, connectomeDB2020, iTALK; secreted ligand; literature supported; stimulation; PMID 15692146, 21658025
APOB (Apolipoprotein B-100): listed by CellTalkDB, EMBRACE (via LIANA), LIANA consensus, LRdb, NicheNet v1, NicheNet v2, OmniPath ligrecextra, Ramilowski 2015, iTALK; putative; predicted; PMID 32196115
MBL2 (Mannose-binding protein C): listed by Baccin 2019 (via LIANA), CellTalkDB, ConnectomeDB2025, LIANA consensus, LRdb, NicheNet v2, OmniPath ligrecextra, Ramilowski 2015, iTALK; literature supported; PMID 11560994
CALM1 (Calmodulin-1): listed by CellTalkDB, LIANA consensus, LRdb, NicheNet v1, OmniPath ligrecextra, iTALK; predicted; PMID 32196115, 15670850
ADCYAP1 (Pituitary adenylate cyclase-activating polypeptide): listed by NicheNet v1; predicted
AVP (Vasopressin-neurophysin 2-copeptin): listed by NicheNet v1; predicted
CGA (Glycoprotein hormones alpha chain): listed by NicheNet v1; predicted
CRH (Corticotropin-releasing hormone): listed by NicheNet v1; predicted
FSHB (Follitropin subunit beta): listed by NicheNet v1; predicted
GCG (Pro-glucagon): listed by NicheNet v1; predicted
GHRH (Somatoliberin): listed by NicheNet v1; predicted
GIP (Gastric inhibitory polypeptide): listed by NicheNet v1; predicted
INSL3 (Insulin-like 3): listed by NicheNet v1; predicted
LHB (Lutropin subunit beta): listed by NicheNet v1; predicted
NPS (Neuropeptide S): listed by NicheNet v1; predicted
POMC (Pro-opiomelanocortin): listed by NicheNet v1; predicted
PTH (Parathyroid hormone): listed by NicheNet v1; predicted
PTH2 (Tuberoinfundibular peptide of 39 residues): listed by NicheNet v1; predicted
PTHLH (Parathyroid hormone-related protein): listed by NicheNet v1; predicted
RLN1 (Prorelaxin H1): listed by NicheNet v1; predicted
RLN2 (Prorelaxin H2): listed by NicheNet v1; predicted
RLN3 (Relaxin-3): listed by NicheNet v1; predicted
SCT (Secretin): listed by NicheNet v1; predicted
THBS1 (Thrombospondin-1): listed by NicheNet v1; predicted
TSHB (Thyrotropin subunit beta): listed by NicheNet v1; predicted
VIP (VIP peptides): listed by NicheNet v1; predicted

Receptor: CALCR
Protein name: Calcitonin receptor